Reaction: 1,N6-ethenoadenine (MNXM1369161) + DNA (MNXM634) = 1,N6-ethenoadenine containing DNA (MNXM165443) + H2O (WATER)
Not balanced or not checked.
Compounds:
- 1,N6-ethenoadenine (MNXM1369161; sabiorkM:29077)
- DNA (MNXM634; keggC:C00039), C15H25O13P2*3, charge 0, SMILES [*][C@H]1C[C@H](OP(=O)(O)OC[C@H]2O[C@@H]([*])C[C@@H]2OP(=O)(O)OC[C@H]2O[C@@H]([*])C[C@@H]2O)[C@@H](CO)O1
- 1,N6-ethenoadenine containing DNA (MNXM165443; sabiorkM:29078)
- H2O (WATER; mnx:WATER), H2O, charge 0, SMILES [H]O[H]

The same reaction in each source database:
- SABIO-RK: H2O + 1,N6-ethenoadenine containing DNA = DNA + 1,N6-ethenoadenine

Names: DNA-3-methyladenine glycosylase II
EC numbers: 3.2.2.21 (DNA-3-methyladenine glycosylase II)
Source identifiers: SABIO-RK 13644
MetaNetX MNXR132200
